Possible Homo sapiens genes, matched automatically to the figure's text: TNF, CXCL8, SYK, EPHB2, MAPK1, MAPK3, NFKB1, PRRT2, PRKCA, PRKCB, PRKCD, PRKCE, PRKCG, PRKCH, PRKCI, PRKCQ, PRKCZ, PRKD3, PADI4, H1-0, H1-1, H1-2, H1-3, H1-4, H1-5, H1-6, H1-7, H1-8, H1-10, H2AB1, H2AJ, H2AZ2, H2AX, MACROH2A1, MACROH2A2, H2AZ1, H2AC1, H2AC6, H2AC7, H2AC12, H2AC14, H2AC21, H2AC20, H2AC25, H2BC1, H2BC3, H2BC5, H2BC9, H2BC11, H2BC12, H2BC13, H2BC14, H2BC15, H2BC17, H2BC18, H2BC19P, H2BC20P, H2BC21, H2BC26, H2BC12L, H2BW2, H2BW1, H3-4, H3-5, H4C7

Caption: A putative scheme demonstrating the cross-talk between FcγRIII engagement-induced Syk-ERK-NF-κB and PMA-induced PKC-ROS signaling pathways in augmenting dHL-60 NET formation. Human monomeric IgG binding to FcγRIII activates Syk-ERK- NF-κB signaling pathway, which enhances intracellular ROS generation and IL-8 and TNF-α cytokines gene expression. These cytokines can positively feedback the ERK-NF-κB signaling and ROS generation. The ROS and high concentration of intracellular [Ca2+] can stimulate PAD4 enzyme activity for histone citrullination. On the other side, the PMA-activates PKC phosphorylation can potently induce ROS generation and PAD4 activation. It is quite possible that the cross-talk between FcγRIII-Syk-ERK and PMA-PKC signaling pathways can synergistically augment NET formation. PAD4: peptidylarginine deiminase 4.
Paper: The FcγRIII Engagement Augments PMA-Stimulated Neutrophil Extracellular Traps (NETs) Formation by Granulocytes Partially via Cross-Talk between Syk-ERK-NF-κB and PKC-ROS Signaling Pathways. Cheng-Hsun Lu, et al. Biomedicines. 2021 Sep;9(9):1127. PMC8472361, F8
Pathway figure: FcGRIII Engagement Augments PMA-Stimulated Neutrophil Extracellular Traps (NETs) Formation by Granulocytes Partially via Cross-Talk between Syk-ERK-NFKB and PKC-ROS Signaling Pathways
